# ERLIN2, ER lipid raft associated 2 (Homo sapiens)

Lipid-related gene in the LIPID MAPS Proteome Database (LMP006773). Gene ID 11160. UniProt O94905.

Synonyms: C8orf2; Erlin-2; NET32; SPFH2; SPG18
Map Location: 8p11.2
Summary: This gene encodes a member of the SPFH domain-containing family of lipid raft-associated proteins. The encoded protein is localized to lipid rafts of the endoplasmic reticulum and plays a critical role in inositol 1,4,5-trisphosphate (IP3) signaling by mediating ER-associated degradation of activated IP3 receptors. Mutations in this gene are a cause of spastic paraplegia-18 (SPG18). Alternatively spliced transcript variants encoding multiple isoforms have been observed for this gene. [provided by RefSeq, Feb 2012]
GO process: ER-associated ubiquitin-dependent protein catabolic process (IDA); cell death (IEA)
GO component: endoplasmic reticulum (IDA); endoplasmic reticulum membrane (IDA); extracellular vesicular exosome (IDA); integral component of membrane (IEA); protein complex (IDA)
Domains: Band 7 protein